Ferrozine
organism not stated, Comparative Toxicogenomics Database, MeSH D005297

Interactions in context:
- [Copper binds to APP protein modified form] inhibits the reaction [Copper binds to Ferrozine] (PMID 23579336)

Effects on cell and tissue processes:
- [[Plant Extracts binds to Free Radicals] which results in increased sequestering of iron ion] results in decreased abundance of [Iron binds to Ferrozine] (PMID 26785345)
